Organism: Homo sapiens
EC: 2.7.11.1
General function: Involved in protein serine/threonine kinase activity
Specific function: Serine/threonine kinase that may play a role in mediating the growth-factor and stress induced activation of the transcription factor CREB
Domains: Pkinase (PF00069), Pkinase_C (PF00433)

## Pathways
Intracellular Signalling Through Adenosine Receptor A2a and Adenosine (SMP00320); Intracellular Signalling Through Adenosine Receptor A2b and Adenosine (SMP00321)

## Associated metabolites
Magnesium; Adenosine triphosphate; ADP

## Gene Ontology
Function: cation binding; protein kinase activity; protein serine/threonine kinase activity; ion binding; transferase activity; transferase activity, transferring phosphorus-containing groups; kinase activity; nucleoside binding; purine nucleoside binding; adenyl nucleotide binding; adenyl ribonucleotide binding; atp binding; magnesium ion binding; catalytic activity; binding; metal ion binding
Process: metabolic process; cellular metabolic process; phosphate metabolic process; phosphorus metabolic process; phosphorylation; signaling process; signal transmission; protein amino acid phosphorylation; signal transmission via phosphorylation event; intracellular protein kinase cascade

## References
PMID 14702039, PMID 15489334, PMID 16710414, PMID 18669648, PMID 19690332, PMID 18691976, PMID 19369195, PMID 17081983, PMID 16083285, PMID 17344846, PMID 17192257, PMID 8141249, PMID 9687510, PMID 9430688, PMID 12832467

Protein: Ribosomal protein S6 kinase alpha-1 (gene RPS6KA1, UniProt Q15418, HMDBP01283, locus 1p); also called 90 kDa ribosomal protein S6 kinase 1, MAP kinase-activated protein kinase 1a, MAPK-activated protein kinase 1a, MAPKAP kinase 1a, MAPKAPK-1a, RSK-1, Ribosomal S6 kinase 1, S6K-alpha-1, p90-RSK 1, p90RSK1, p90S6K